YDR210W-B (SGD:S000007393)
GO-CAM causal activity model. Organism: Saccharomyces cerevisiae S288C.

Annotated activities:
- YDR210W-B has DNA-directed DNA polymerase activity [sequence similarity: PMID 9582191]
- YDR210W-B has RNA binding [sequence similarity: PMID 9582191]
- YDR210W-B has RNA nuclease activity [sequence similarity: PMID 9582191]
- YDR210W-B has RNA-directed DNA polymerase activity [sequence similarity: PMID 9582191]
- YDR210W-B acts in retrotransposition [sequence similarity: PMID 9582191]
- YDR210W-B has peptidase activity [sequence similarity: PMID 9582191]
- YDR210W-B has zinc ion binding [automatically integrated combinatorial: PMID 30358795]
Other statements:
- YDR210W-B (located in nucleus) [direct assay: PMID 9448009]
- YDR210W-B (located in retrotransposon nucleocapsid) [sequence similarity: PMID 9582191]